2-heptaprenyl-3-methyl-5-hydroxy-6-methoxy-1,4-benzoquinol (cpd25878) in ModelSEED biochemistry

formula C43H66O4, charge 0, mass 646.0; SMILES COc1c(O)c(O)c(C)c(C/C=C(\C)CC/C=C(\C)CC/C=C(\C)CC/C=C(\C)CC/C=C(\C)CC/C=C(\C)CCC=C(C)C)c1O; InChIKey OHBHBMXNJCUMCR-DKCCAHEHSA-N

Synonyms: 3-demethylubiquinol-7; 5-[(2E,6E,10E,14E,18E,22E)-3,7,11,15,19,23,27-heptamethyloctacosa-2,6,10,14,18,22,26-heptaen-1-yl]-3-methoxy-6-methylbenzene-1,2,4-triol

MetaCyc CPD-9861; ChEBI 84431

Formed in:
- NADPH + O2 + H+ + 6-methoxy-3-methyl-2-all-trans-heptaprenyl-1,4-benzoquinol => H2O + NADP + 2-heptaprenyl-3-methyl-5-hydroxy-6-methoxy-1,4-benzoquinol (rxn25460, EC 1.14.13.-)
- O2 + 6-methoxy-3-methyl-2-all-trans-heptaprenyl-1,4-benzoquinol + Donor-H2 <=> H2O + Acceptor + 2-heptaprenyl-3-methyl-5-hydroxy-6-methoxy-1,4-benzoquinol (rxn43744)
Consumed in:
- S-Adenosyl-L-methionine + 2-heptaprenyl-3-methyl-5-hydroxy-6-methoxy-1,4-benzoquinol <=> S-Adenosyl-homocysteine + H+ + ubiquinol(7) (rxn22119, EC 2.1.1.64)